# Dde_1200 regulon

Organism: Desulfovibrio salexigens DSM 2638
Source: RegPrecise 3
Regulator type: Transcription factor
Size: 4 genes in 1 operons
Method: comparative genomics reconstruction; positions are relative to the first gene's start codon

Regulated operons:
- Desal_0410-Desal_0409-Desal_0408-Desal_0407. Site: TTGTCTCATATGAGACAG at -103 (score 7). Genes: Desal_0410: sulfatase, putative; Desal_0409: Thioredoxin domain protein; Desal_0408: Thioredoxin reductase (EC 1.8.1.9); Desal_0407: sodium/dicarboxylate or sulfate cotransporter.

Regulator family: CRP
Regulator locus tag: Desal_0411
Regulog: Dde_1200 - Desulfovibrionales
